Heme
Rattus norvegicus, Comparative Toxicogenomics Database, MeSH D006418

Heme results in decreased expression of mRNA:
- Cel, Clca1, Dnajc7, Fxyd4, Itln1, Mptx1 (PMID 15539406)

Heme results in increased expression of mRNA:
- Ca1, Fabp2, Krt20 (PMID 15539406)

Interactions in context:
- [Heme co-treated with Calcium, Dietary] results in increased expression of CAR1 mRNA (PMID 15539406)
- [Heme co-treated with Calcium, Dietary] results in decreased expression of CEL mRNA (PMID 15539406)
- [Heme co-treated with Calcium, Dietary] results in increased expression of FABP2 mRNA (PMID 15539406)
- 5-chloro-2-(5-chlorothiophene-2-sulfonylamino)-N-(4-(morpholine-4-sulfonyl)phenyl)benzamide inhibits the reaction [Heme deficiency results in decreased activity of [GUCY1A1 protein binds to GUCY1B1 protein]] (PMID 19466990)
- BAY 58-2667 inhibits the reaction [Heme deficiency results in decreased activity of [GUCY1A1 protein binds to GUCY1B1 protein]] (PMID 19466990)
- Heme deficiency results in decreased activity of [GUCY1A1 protein binds to GUCY1B1 protein] (PMID 19466990)
- zinc protoporphyrin inhibits the reaction [5-chloro-2-(5-chlorothiophene-2-sulfonylamino)-N-(4-(morpholine-4-sulfonyl)phenyl)benzamide inhibits the reaction [Heme deficiency results in decreased activity of [GUCY1A1 protein binds to GUCY1B1 protein]]] (PMID 19466990)
- zinc protoporphyrin inhibits the reaction [BAY 58-2667 inhibits the reaction [Heme deficiency results in decreased activity of [GUCY1A1 protein binds to GUCY1B1 protein]]] (PMID 19466990)
- Heme promotes the reaction [Trinitrobenzenesulfonic Acid results in increased expression of and results in increased activity of HMOX1 protein] (PMID 17292349)
- HMOX1 protein results in decreased abundance of Heme (PMID 16959961)
- HMOX1 protein results in increased degradation of Heme (PMID 20638379)
- [stannous chloride results in increased activity of HMOX1 protein] which results in decreased abundance of Heme (PMID 16959961)
- Heme inhibits the reaction [Trinitrobenzenesulfonic Acid results in increased activity of MPO protein] (PMID 17292349)
- Calcium, Dietary inhibits the reaction [Heme results in decreased expression of MPTX1 mRNA] (PMID 15539406)
- Heme promotes the reaction [pyridine results in increased activity of TDO2 protein] (PMID 10413312)

Effects on cell and tissue processes:
- [[lipopolysaccharide, Escherichia coli O111 B4 co-treated with Galactosamine] affects heme metabolic process] which results in increased abundance of Heme, in Liver (PMID 35838105)
- purpurin anthraquinone inhibits the reaction [[[lipopolysaccharide, Escherichia coli O111 B4 co-treated with Galactosamine] affects heme metabolic process] which results in increased abundance of Heme], in Liver (PMID 35838105)
